Pathway: fatty acid beta-oxidation
Organism: Yersinia pseudotuberculosis serotype I (strain IP32953)

Class: Lipid metabolism

Member: 3-ketoacyl-CoA thiolase, gene fadA (YPTB0266), UniProt Q66FR9, EC 2.3.1.16
  an acyl-CoA + acetyl-CoA = a 3-oxoacyl-CoA + CoA [RHEA:21564]
  Location: Cytoplasm
  Evidence for the pathway: by sequence model
Member: Fatty acid oxidation complex subunit alpha, gene fadB (YPTB0267), UniProt Q66FR8, EC 4.2.1.17, 5.1.2.3, 5.3.3.8, 1.1.1.35
  a (3S)-3-hydroxyacyl-CoA + NAD(+) = a 3-oxoacyl-CoA + NADH + H(+) [RHEA:22432]
  a (3S)-3-hydroxyacyl-CoA = a (2E)-enoyl-CoA + H2O [RHEA:16105]
  a 4-saturated-(3S)-3-hydroxyacyl-CoA = a (3E)-enoyl-CoA + H2O [RHEA:20724]
  (3S)-3-hydroxybutanoyl-CoA = (3R)-3-hydroxybutanoyl-CoA [RHEA:21760]
  a (3Z)-enoyl-CoA = a 4-saturated (2E)-enoyl-CoA [RHEA:45900]
  a (3E)-enoyl-CoA = a 4-saturated (2E)-enoyl-CoA [RHEA:45228]
  Function: Involved in the aerobic and anaerobic degradation of long-chain fatty acids via beta-oxidation cycle. Catalyzes the formation of 3-oxoacyl-CoA from enoyl-CoA via L-3-hydroxyacyl-CoA. It can also use D-3-hydroxyacyl-CoA and cis-3-enoyl-CoA as substrate.
  Evidence for the pathway: by sequence model
Member: 3-ketoacyl-CoA thiolase, gene fadI (YPTB2637), UniProt Q668V0, EC 2.3.1.16
  an acyl-CoA + acetyl-CoA = a 3-oxoacyl-CoA + CoA [RHEA:21564]
  Location: Cytoplasm
  Function: Catalyzes the final step of fatty acid oxidation in which acetyl-CoA is released and the CoA ester of a fatty acid two carbons shorter is formed.
  Evidence for the pathway: by sequence model
Member: Fatty acid oxidation complex subunit alpha, gene fadJ (YPTB2636), UniProt Q668V1, EC 4.2.1.17, 5.1.2.3, 1.1.1.35
  a (3S)-3-hydroxyacyl-CoA = a (2E)-enoyl-CoA + H2O [RHEA:16105]
  a 4-saturated-(3S)-3-hydroxyacyl-CoA = a (3E)-enoyl-CoA + H2O [RHEA:20724]
  a (3S)-3-hydroxyacyl-CoA + NAD(+) = a 3-oxoacyl-CoA + NADH + H(+) [RHEA:22432]
  (3S)-3-hydroxybutanoyl-CoA = (3R)-3-hydroxybutanoyl-CoA [RHEA:21760]
  Location: Cytoplasm
  Evidence for the pathway: by sequence model
